Compound: Pirimiphos-methyl
KEGG compound C18403
Also called: Pirimiphosmethyl

[Properties]
  Formula: C11H20N3O3PS
  Exact mass: 305.0963
  Mol weight: 305.34

[Classification]
  Pesticides > Pesticides > Insecticides > Organophosphorus insecticides

[Cross-references]
  CAS: 29232-93-7
  PubChem: 124489077
  ChEBI: 38843
